Possible Homo sapiens genes, matched automatically to the figure's text: CXCR4, CXCL12, TNFSF14

Caption: This optophysiological tool combines two features in one functional unit, the internalization after the binding of stromal cell-derived factor 1 (SDF1) and the light-gated influx of cations, including Ca2+, via CatCh upon illumination. a. The CXCR4-protein was placed at the N-terminus, followed C-terminally by eYFP and the β-subunit of the rat HK-ATPase, to combine the intracellular C-terminus of eYFP with the extracellular N-terminus of ChR2 (aa 1–309). b. Schematic overview of the light-induced intracellular Ca2+signaling mediated by tCXCR4/CatCh in an eukaryotic cell. In this optogenetic application the SDF1/CXCR4 signaling pathway (1–4) is used to induce internalization of tCXCR4/CatCh in endosomes. 1. tCXCR4/CatCh is expressed heterologously in the mammalian cell and trafficked towards and integrated into the plasma membrane. There, the chemokine receptor CXCR4 will be activated by its endogenous ligand SDF1. 2. Upon SDF1-activation tCXCR4/CatCh is internalized. As the Ca2+ concentration in the cell environment is four magnitudes higher than within the cell, also the calcium concentration in these endosomes is considerably higher than in the cytosol. 3. The endosome is trafficked into intracellular areas of the cell. 4. Upon illumination with blue light, CatCh will open and release Ca2+ ions into the cytosol, resulting in a local intracellular increase of Ca2+. This transient Ca2+ signal might be used for triggering Ca2+-dependent physiological processes by light. N = nucleus, M = mitochondrion.
Paper: Optochemokine Tandem for Light-Control of Intracellular Ca2+. Katrin Feldbauer, et al. PLoS One. 2016;11(10):e0165344. PMC5074463, F1
Pathway figure: Optochemokine Tandem for Light-Control of Intracellular Ca2+
